A lipid-related gene of Caenorhabditis elegans (LIPID MAPS Proteome Database).

Together, these records describe F59F4.1, Protein F59F4.1 (Caenorhabditis elegans).